(10bS,4aR)-noroxomaritidine + NADPH + H(+) = (10bS,4aR)-oxomaritidine + NADP(+)
Rhea reaction RHEA:63200

Left side:
- (10bS,4aR)-noroxomaritidine [(4aR,10bS)-noroxomaritidine(1+)]: CHEBI:133996; formula C16H18NO3, charge 1; SMILES COc1cc2c(cc1O)C[NH+]1CC[C@]23C=CC(=O)C[C@@H]13
- NADPH [NADPH(4−)]: CHEBI:57783; formula C21H26N7O17P3, charge -4; SMILES NC(=O)C1=CN([C@@H]2O[C@H](COP(=O)([O-])OP(=O)([O-])OC[C@H]3O[C@@H](n4cnc5c(N)ncnc54)[C@H](OP(=O)([O-])[O-])[C@@H]3O)[C@@H](O)[C@H]2O)C=CC1
- H(+) [hydron]: CHEBI:15378; formula H, charge 1; SMILES [H+]
Right side:
- (10bS,4aR)-oxomaritidine [(4aR,10bS)-oxomaritidine(1+)]: CHEBI:146209; formula C16H20NO3, charge 1; SMILES COc1cc2c(cc1O)C[NH+]1CC[C@]23CCC(=O)C[C@@H]13
- NADP(+) [NADP(3−)]: CHEBI:58349; formula C21H25N7O17P3, charge -3; SMILES NC(=O)c1ccc[n+]([C@@H]2O[C@H](COP(=O)([O-])OP(=O)([O-])OC[C@H]3O[C@@H](n4cnc5c(N)ncnc54)[C@H](OP(=O)([O-])[O-])[C@@H]3O)[C@@H](O)[C@H]2O)c1
Reaction SMILES (left to right): [H][C@@]12CC(=O)C=C[C@]13CC[NH+]2CC1=CC(O)=C(OC)C=C13.NC(=O)C1=CN([C@@H]2O[C@H](COP(=O)([O-])OP(=O)([O-])OC[C@H]3O[C@@H](N4C=NC5=C4N=CN=C5N)[C@H](OP(=O)([O-])[O-])[C@@H]3O)[C@@H](O)[C@H]2O)C=CC1.[H+]>>[H][C@@]12CC(=O)CC[C@]13CC[NH+]2CC1=CC(O)=C(OC)C=C13.NC(=O)C1=CC=C[N+]([C@@H]2O[C@H](COP(=O)([O-])OP(=O)([O-])OC[C@H]3O[C@@H](N4C=NC5=C4N=CN=C5N)[C@H](OP(=O)([O-])[O-])[C@@H]3O)[C@@H](O)[C@H]2O)=C1
Status: approved, chemically balanced.
Cross-references: MetaCyc RXN-18126

Enzymes curated in Swiss-Prot (2 proteins, 2 organisms):
- Narcissus aff. pseudonarcissus MK-2014 (Daffodil): NR, Noroxomaritidine/norcraugsodine reductase (A0A1C9II22; physiological direction left-to-right; experimental; PMID:27252378)
- Narcissus pseudonarcissus (Daffodil): NR, Noroxomaritidine/norcraugsodine reductase (A0A1A9TAK5; physiological direction left-to-right; experimental; PMID:27252378)

Literature: PMID:27252378
